dTDP-4-dehydro-2,6-dideoxy-alpha-L-glucose (cpd24114) in ModelSEED biochemistry

formula C16H22N2O14P2, charge -2, mass 530.0; SMILES Cc1cn([C@H]2C[C@H](O)[C@@H](COP(=O)([O-])OP(=O)([O-])O[C@@H]3C[C@@H](O)C(=O)[C@H](C)O3)O2)c(=O)[nH]c1=O; InChIKey AONILRCSLAIOQE-LSUSWQKBSA-L

Synonyms: dTDP-4-oxo-2,6-dideoxy-alpha-L-glucose

MetaCyc CPD-13982

Formed in:
- NADP + dTDP-beta-L-digitoxose <=> NADPH + H+ + dTDP-4-dehydro-2,6-dideoxy-alpha-L-glucose (rxn40673)
- dTDP-4-oxo-2,6-dideoxy-alpha-D-glucose <=> dTDP-4-dehydro-2,6-dideoxy-alpha-L-glucose (rxn46733)